Pathway figure: Cholesterol and sphingosine accumulation in NPC disease
Paper: Niemann-Pick type C disease: The atypical sphingolipidosis. Jason Newton, et al. Adv Biol Regul. 2018 Dec;70:82-88. PMC6327306, Fig. 1

Caption: During receptor-mediated endocytosis, plasma membrane sphingolipids are internalized. Those sphingolipids not targeted for recycling must be catabolized in the lysosome first to ceramide and then to sphingosine as they move through the endolysosomal pathway. Sphingosine is exported out of the late endosome/lysosome where it is phosphorylated by sphingosine kinases to S1P. In the endoplasmic reticulum, S1P can either be irreversible degraded by S1P lyase or dephosphorylated back to sphingosine and reused in the sphingolipid salvage pathway. In NPC, however, in addition to the hallmark cholesterol accumulation, there is accumulation of sphingosine that contributes to the cellular biology and pathology of NPC disease. Abbreviations: GSL, glycosphingolipid; LDL; low density lipo-protein; LDLR, low density lipoprotein receptor; SM, sphingomyelin; Cer, ceramide; Sph, sphingosine; SphK1, sphingosine kinase 1; S1P. sphin-gosine-1-phosphate; S1PRs, S1P receptors; CE; cholesterol esters; FC, free cholesterol; ACAT, cholesterol acyltransferase; SPL, sphingosine-1-phosphate lyase; PE, phosphatidylethanolamine; Hex, hexadecenal.
